LiuR - Vibrionales
Vibrionales, RegPrecise 3

Biological process: Branched-chain amino acid degradation
Regulator family: MerR
Regulator type: Transcription factor
Regulation mode: repressor
Genomes: Vibrio vulnificus CMCP6 (16 genes); Vibrio parahaemolyticus RIMD 2210633 (35 genes); Photobacterium profundum SS9 (17 genes); Vibrio angustum S14 (11 genes); Vibrio shilonii AK1 (16 genes); Vibrio harveyi ATCC BAA-1116 (15 genes)
Most common sites: CTTTACGTTTACGTAAAT, GCTTACGTAAACGTCAAG, CTTGACGTTTACGTAAGC, ATTTACGTAAACGTAAAG, GTTTACGTTTACGTCAAC, GTTGACGTAAACGTAAAC

Regulated gene orthologs, most conserved first:
- etfB (Electron transfer flavoprotein, beta subunit): 6 of 6 genomes (VV20474, VPA1156, PBPRB1098, VAS14_11639, VSAK1_15212, VIBHAR_05548)
- etfA (Electron transfer flavoprotein, alpha subunit): 6 of 6 genomes (VV20473, VPA1157, PBPRB1097, VAS14_11644, VSAK1_15207, VIBHAR_05549)
- liuR (Predicted transcriptional regulator LiuR of leucine degradation pathway, MerR family): 6 of 6 genomes (VV20495, VPA1124, PBPRB1113, VAS14_10939, VSAK1_15262, VIBHAR_05481)
- liuA (Isovaleryl-CoA dehydrogenase (EC 1.3.99.10)): 6 of 6 genomes (VV20496, VPA1125, PBPRB1114, VAS14_10934, VSAK1_15267, VIBHAR_05480)
- liuB (Methylcrotonyl-CoA carboxylase carboxyl transferase subunit (EC 6.4.1.4)): 6 of 6 genomes (VV20497, VPA1126, PBPRB1115, VAS14_10929, VSAK1_15272, VIBHAR_05479)
- liuC (Methylglutaconyl-CoA hydratase (EC 4.2.1.18)): 6 of 6 genomes (VV20498, VPA1127, PBPRB1117, VAS14_10924, VSAK1_15277, VIBHAR_05478)
- liuE (Hydroxymethylglutaryl-CoA lyase (EC 4.1.3.4)): 6 of 6 genomes (VV20499, VPA1129, PBPRB1119, VAS14_10919, VSAK1_15282, VIBHAR_05477)
- etfD (Electron transfer flavoprotein-ubiquinone oxidoreductase (EC 1.5.5.1)): 5 of 6 genomes (VV20476, PBPRB1099, VAS14_11634, VSAK1_15217, VIBHAR_05546)
- ivdA (3-ketoacyl-CoA thiolase [isoleucine degradation] (EC 2.3.1.16)): 5 of 6 genomes (VV20494, PBPRB1112, VAS14_10944, VSAK1_15257, VIBHAR_05482)
- ivdE (Enoyl-CoA hydratase [valine degradation] (EC 4.2.1.17) / Enoyl-CoA hydratase [isoleucine degradation] (EC 4.2.1.17)): 5 of 6 genomes (VV20490, PBPRB1108, VAS14_10949, VSAK1_15237, VIBHAR_05486)
- ivdF (3-hydroxyisobutyrate dehydrogenase (EC 1.1.1.31)): 5 of 6 genomes (VV20489, VPA0625, PBPRB1107, VSAK1_15232, VIBHAR_05487)
- ivdG (3-hydroxyacyl-CoA dehydrogenase [isoleucine degradation] (EC 1.1.1.35)): 5 of 6 genomes (VV20488, PBPRB1106, VAS14_10954, VSAK1_15222, VIBHAR_05488)
- ivdB (Methylmalonate-semialdehyde dehydrogenase (EC 1.2.1.27)): 4 of 6 genomes (VV20493, PBPRB1111, VSAK1_15252, VIBHAR_05483)
- ivdC (Branched-chain acyl-CoA dehydrogenase (EC 1.3.99.12)): 4 of 6 genomes (VV20492, PBPRB1110, VSAK1_15247, VIBHAR_05484)
- ivdD (3-hydroxyisobutyryl-CoA hydrolase (EC 3.1.2.4)): 4 of 6 genomes (VV20491, PBPRB1109, VSAK1_15242, VIBHAR_05485)
- etfD2 (Electron transfer flavoprotein-ubiquinone oxidoreductase (EC 1.5.5.1)): 1 of 6 genomes (VPA0643)
- etfD1 (Electron transfer flavoprotein-ubiquinone oxidoreductase (EC 1.5.5.1)): 1 of 6 genomes (VPA1155)
- livG (Branched-chain amino acid transport ATP-binding protein LivG (TC 3.A.1.4.1)): 1 of 6 genomes (VPA1153)
- fadD (Long-chain-fatty-acid--CoA ligase (EC 6.2.1.3)): 1 of 6 genomes (VPA1152)
- livH (Branched-chain amino acid transport permease protein LivH (TC 3.A.1.4.1)): 1 of 6 genomes (VPA1151)
- livM (Branched-chain amino acid transport system permease protein LivM (TC 3.A.1.4.1)): 1 of 6 genomes (VPA1150)
- livK (Branched-chain amino acid transport substrate-binding protein LivK (TC 3.A.1.4.1)): 1 of 6 genomes (VPA1149)
- livF (Branched-chain amino acid transport ATP-binding protein LivF (TC 3.A.1.4.1)): 1 of 6 genomes (VPA1148)
- ivdA1 (3-ketoacyl-CoA thiolase [isoleucine degradation] (EC 2.3.1.16)): 1 of 6 genomes (VPA0620)
- ivdB1 (Methylmalonate-semialdehyde dehydrogenase (EC 1.2.1.27)): 1 of 6 genomes (VPA0621)
- ivdC1 (Branched-chain acyl-CoA dehydrogenase (EC 1.3.99.12)): 1 of 6 genomes (VPA0622)
- ivdD1 (3-hydroxyisobutyryl-CoA hydrolase (EC 3.1.2.4)): 1 of 6 genomes (VPA0623)
- ivdE1 (Enoyl-CoA hydratase [valine degradation] (EC 4.2.1.17) / Enoyl-CoA hydratase [isoleucine degradation] (EC 4.2.1.17)): 1 of 6 genomes (VPA0624)
- ivdG1 (3-hydroxyacyl-CoA dehydrogenase [isoleucine degradation] (EC 1.1.1.35)): 1 of 6 genomes (VPA0626)
- ivdA2 (3-ketoacyl-CoA thiolase [isoleucine degradation] (EC 2.3.1.16)): 1 of 6 genomes (VPA1123)
- ivdB2 (Methylmalonate-semialdehyde dehydrogenase (EC 1.2.1.27)): 1 of 6 genomes (VPA1122)
- ivdC2 (Branched-chain acyl-CoA dehydrogenase (EC 1.3.99.12)): 1 of 6 genomes (VPA1121)
- ivdD2 (3-hydroxyisobutyryl-CoA hydrolase (EC 3.1.2.4)): 1 of 6 genomes (VPA1120)
- ivdE2 (Enoyl-CoA hydratase [valine degradation] (EC 4.2.1.17) / Enoyl-CoA hydratase [isoleucine degradation] (EC 4.2.1.17)): 1 of 6 genomes (VPA1119)
- ivdG2 (3-hydroxyacyl-CoA dehydrogenase [isoleucine degradation] (EC 1.1.1.35)): 1 of 6 genomes (VPA1117)
- liuD (Methylcrotonyl-CoA carboxylase biotin-containing subunit (EC 6.4.1.4)): 1 of 6 genomes (VPA1128)
